IL-17 family of cytokines in health and disease
The IL-17 family of cytokines in health and disease. Mandy J McGeachy, et al. Immunity. ;50(4):892-906. PMC6474359, Figure 2:

The IL-17RA and IL-17RC subunits are characterized by two extracellular fibronectin-like domains (FN), and bind to IL-17A, IL-17F and IL-17AF ligands. The intracellular domains encode conserved SEFIR domains that interact with a corresponding SEFIR motif on the adaptor Act1. Both IL-17RA and IL-17RC also have essential “SEFIR-extension” sequences (SEFEX) that are required for functional activity. Act1 additionally contains a TRAF-binding site that enables association with TRAF family proteins. Engagement with TRAF6 drives activation of the classical NF-κB pathway, MAPK:AP1 activation and also activation of Syk kinase:CARMA2 that also activates NF-κB. Collectively these factors trigger transcriptional induction of target genes, TRAF2 and TRAF5 can also be engaged by Act1, and promote a pathway of post-transcriptional mRNA stabilization or through control of multiple RNA binding proteins including HuR and Arid5a. A distal, non-conserved domain in IL-17RA activates the transcription factor C/EBPβ, and has been termed CBAD (C/EBPβ activation domain).

Possible Homo sapiens genes, matched automatically to the figure's text: IL17RC, BAD, CAD, ARID5A, TRAF2, TRAF5, TRAF6, SYK
